Reaction: 3CLpro-dimer = 2 3CLpro
Not balanced or not checked.

The same reaction in each source database:
- SABIO-RK: 2 3CLpro = 3CLpro-dimer

Names: SARS coronavirus main proteinase
EC numbers: 3.4.22.69 (SARS coronavirus main proteinase)
Source identifiers: SABIO-RK 15674
MetaNetX MNXR195072
